SGTA: innate immunity interactions
Curated in InnateDB. Organism: Homo sapiens.

- IRF3 physically associates with SGTA (physical association). coimmunoprecipitation, epithelial cell, embryonic kidney cell line, PMID 21988832
- IRF5 physically associates with SGTA (physical association). coimmunoprecipitation, epithelial cell, embryonic kidney cell line, PMID 21988832